Kinetic measurements of one enzymatic reaction
Ophiophagus hannah: L-amino-acid oxidase (EC 1.4.3.2).
  - forward direction; rate law Michaelis-Menten; pH 8.5, 25 °C; kcat/Km(N-Acetyl-L-leucine) 43 M^-1 s^-1, concentration(unknown compound) 0.005 mg/ml, Km(N-Acetyl-L-leucine) 0.0222 M, kcat 1 s^-1

Reaction: H2O + O2 + N-Acetyl-L-leucine <-> NH3 + H2O2 + N-Acetyl-4-methyl-2-oxopentanoate (SABIO-RK)